The G-protein, cAMP/PKA signaling alterations found in the ZMEL-R1 cells
Melanoma genome evolution across species. Emily R. Kansler, et al. BMC Genomics. 2017;18:136. PMC5297047, F6

Pathway analysis of the G-protein, cAMP/PKA signaling alterations found in the ZMEL-R1 cells. This pathway diagram predicts reactivation of MAP kinase signaling through this pathway, which accounts for the resistance to the BRAF inhibitor vemurafenib

Text mining of the figure suggests these Homo sapiens genes: GRK4, GRK2, RAP1A, SRC, STAT3
Text mining of the figure suggests these Mus musculus genes: ac, Grk4, Grk2, Rap1a, Src, Stat3
